Cluster analysis indicates a potential pathway for MWCNT-induced fibrosis based on two distinct phases
Meta-analysis of transcriptomic responses as a means to identify pulmonary disease outcomes for engineered nanomaterials. Jake Nikota, et al. Part Fibre Toxicol. 2016;13:25. PMC4865099, F6

The cluster analysis indicates a potential pathway for MWCNT-induced fibrosis based on two distinct phases. In summary of the results of the cluster analysis, a pathway can be constructed representing the two phases of the lung response to the MWCNT with relation to the disease models that share similar gene expression. The genes and GOs identified in the meta-analysis are organized into the events along the pathway where they are likely involved. Due to the lack of clustering, the response to nanoTiO2 and CB could not be similarly summarized

Automatic matches of the figure's words to Homo sapiens gene names (unchecked): CCL2, CCL3, CCL14, CXCL1, TNF, MYD88, CCR5, ARG1, C3, FCER1G, CCL17, FCGR2B, MMP12, SPP1, PLA2G4A, IGF1, PTGIR
